Signaling pathway model showing the role of NAADP in the acrosome reaction in sea urchin sperm
The Calcium-mobilizing Messenger Nicotinic Acid Adenine Dinucleotide Phosphate Participates in Sperm Activation by Mediating the Acrosome Reaction. Sridhar R. Vasudevan, et al. J Biol Chem. 2010 Jun 11;285(24):18262-18269. PMC2881750, FIGURE 6

Signaling pathway model showing the role of NAADP in the acrosome reaction in sea urchin sperm. The fucose sulfate polymer (FSP) in the egg jelly activates the receptor of egg jelly (REJ, 1), which stimulates a plasma membrane channel resulting in a transient Ca2+ increase (2). The initial Ca2+ increase stimulates NAADP synthesis possibly by ADP-ribosyl cyclase (ARC, 3). NAADP binds to its receptor (Two-Pore Channel) on the acrosome and releases Ca2+ (4). These steps parallel the traditional pathway in which the Ca2+ increase stimulates phospholipase Cδ (PLCδ, 5) to produce inositol 1,4,5-trisphosphate that activates its receptor (6). Ca2+ release from the acrosome might trigger exocytosis directly or indirectly via store-activated Ca2+ entry (7).

Candidate Homo sapiens genes, from OCR of the figure and alias matching: CA2, ARC, CXCL1, PLCB2, PLCB3, PLCD4, PLCG2, PLCD1, PLCB4, PLCG1, PLCE1, PLCD3, PLCB1, PLCZ1
